MNXR206008: reaction in the MetaNetX namespace

Reaction: PMF [side 1] + Losartan-M4 (glucuronide derivative) [side 1] = PMF [side 2] + Losartan-M4 (glucuronide derivative) [side 2]
Mass and charge balanced. Transport between compartments.
Compounds:
- PMF (MNXM01; mnx:PMF), H, charge 1, SMILES [H+]
- Losartan-M4 (glucuronide derivative) (MNXM744777; biggM:lstnm4), C28H29ClN6O8, charge 0, SMILES CCCCC1=NC(Cl)=C(C(=O)O)N1CC1=CC=C(C2=CC=CC=C2C2=NN(C3OC(C(=O)O)C(O)C(O)C3O)N=N2)C=C1

The same reaction in each source database:
- VMH LSTNM4t2: h [extracellular] + Losartan-M4 (glucuronide derivative) [extracellular] => h [cytosol] + Losartan-M4 (glucuronide derivative) [cytosol]
- VMH LSTNM4t2pp: h [periplasm] + Losartan-M4 (glucuronide derivative) [periplasm] => h [cytosol] + Losartan-M4 (glucuronide derivative) [cytosol]
